5-(4-((6-(allyloxy)-2,5,7,8-tetramethylchroman-2-yl)methoxy)-3-methoxybenzylidene)thiazolidine-2,4-dione
organism not stated, Comparative Toxicogenomics Database, MeSH C513003

Interactions in context:
- SP1 protein results in decreased susceptibility to 5-(4-((6-(allyloxy)-2,5,7,8-tetramethylchroman-2-yl)methoxy)-3-methoxybenzylidene)thiazolidine-2,4-dione (PMID 17409431)
